L-lysine:8-amino-7-oxononanoate aminotransferase
KEGG reaction R10699

Equation
L-Lysine + 8-Amino-7-oxononanoate <=> L-2-Aminoadipate 6-semialdehyde + 7,8-Diaminononanoate

Compounds
* L-Lysine (C00047, C6H14N2O2)
* 7,8-Diaminononanoate (C01037, C9H20N2O2)
* 8-Amino-7-oxononanoate (C01092, C9H17NO3)
* L-2-Aminoadipate 6-semialdehyde (C04076, C6H11NO3)

Substrate-product pairs
* L-Lysine / L-2-Aminoadipate 6-semialdehyde (RC00062)
* 7,8-Diaminononanoate / 8-Amino-7-oxononanoate (RC00887)

Pathways
* Biotin metabolism (map00780)
* Metabolic pathways (map01100)
* Biosynthesis of cofactors (map01240)

Modules
* Biotin biosynthesis, pimeloyl-ACP/CoA => biotin (M00123)
* Biotin biosynthesis, BioI pathway, long-chain-acyl-ACP => pimeloyl-ACP => biotin (M00573)
* Biotin biosynthesis, BioW pathway, pimelate => pimeloyl-CoA => biotin (M00577)

Enzymes
* lysine---8-amino-7-oxononanoate transaminase (EC 2.6.1.105)

Orthologs
* lysine---8-amino-7-oxononanoate aminotransferase (bioA, bioK, K19563)

Cross-references
* RHEA: 26332
